6'-dechloromelleolide F biosynthesis (MetaCyc pathway; reactions matched in BKMS-react)

1. (2E,6E)-farnesyl diphosphate = DELTA6-protoilludene + diphosphate
   enzyme: DELTA6-protoilludene synthase (EC 4.2.3.135)
   note: natural substrates
   ids: MetaCyc RXN-13761; SABIO-RK 15399; BRENDA BR50332
2. acetyl-CoA + malonyl-CoA + H+ + holo acp domain within a [polyketide synthase] = orsellinoyl-[pks] + coenzyme A + CO2 + H2O
   enzyme: no enzyme assigned
   note: natural substrates, generic, polymer, protein
   ids: MetaCyc RXN-18828
3. Delta2,4-protoilludene = 1,4,5-trihydroxy-Delta2,3-protoilludene
   enzyme: no enzyme assigned
   note: natural substrates
   ids: MetaCyc RXN-18830
4. melleolide F + chloride + FADH2 + dioxygen = 6'-chloromelleolide F + FAD + H2O
   enzyme:  (EC 1.14.19)
   note: natural substrates
   ids: MetaCyc RXN-18831
5. orsellinoyl-[pks] + 1,4,5-trihydroxy-Delta2,3-protoilludene = melleolide F + holo acp domain within a [polyketide synthase]
   enzyme: no enzyme assigned
   note: natural substrates, generic, polymer, protein
   ids: MetaCyc RXN-18829
Gene names in square brackets are Swiss-Prot proteins with that EC number.